Pathway figure: 5-Fluorouracil: A Narrative Review on the Role of Regulatory Mechanisms in Driving Resistance to This Chemotherapeutic Agent
Paper: 5-Fluorouracil: A Narrative Review on the Role of Regulatory Mechanisms in Driving Resistance to This Chemotherapeutic Agent. Soudeh Ghafouri-Fard, et al. Front Oncol. 2021;11:658636. PMC8092118, F3
Possible Homo sapiens genes, matched automatically to the figure's text: FURIN, HIF1A, MAML1, NOTCH1, RBPJ, NOTCH2, NOTCH3, NOTCH4, DLL1, DLL3, DLL4, CCND1, HEY, MMP9
Possible Mus musculus genes, matched automatically to the figure's text: Furin, Hif1a, Maml1, Notch1, Rbpj, Notch2, Notch3, Notch4, Dll1, Dll3, Dll4, Myc, Ccnd1, Mmp9

Caption: A schematic illustration of the Notch signaling pathway involved in the regulation of response of cancer cells to 5-FU via various non-coding RNAs. Notch signaling cascade is involved in the various processes of normal morphogenesis, such as cell growth, apoptosis, as well as the acquisition of drug resistance. LINC00152 could elevate tumor cell migration and invasion, and confer 5-FU resistance in colorectal cancer via modulating the expression level of NOTCH1 through sponging miR-139-5p and downregulating its function from enhancing CRC development (). Additionally, miR-34a acts as a tumor suppressor and could directly downregulate the expression level of DLL1 as a ligand of the Notch signaling cascade, and thereby could inhibit tumor growth under 5-FU treatment by promoting chemosensitivity to this agent ().
